MNXR162145: Phospholipase D (14:0/16:0) (phosphatidylcholine)

Reaction: 1-tetradecanoyl-2-hexadecanoyl-sn-glycerol-3-phosphate (MNXM1093514) + choline (MNXM90) = Phosphatidylcholine(14:0/16:0) (MNXM1093703) + H2O (WATER)
Not balanced or not checked.

The same reaction in each source database:
- BiGG PLDPC_MYRS_PALM_c (Phospholipase D (14:0/16:0) (phosphatidylcholine)): Choline C5H14NO + H+ + 1-tetradecanoyl-2-hexadecanoyl-sn-glycerol-3-phosphate = H2O H2O + Phosphatidylcholine(14:0/16:0)
